ytwI
Bacillus subtilis 168, DBTBS 4.1

Genes
Genes Synonyms Direction Genome position Function COG ID
ytwI
- 2982603..2983067 COG2707S

Operon evidence: Genome analysis
Reference: Lapidus A, et al. (1997), Genbank AF008220

Promoters

No Data

Terminator

Terminator sequence Absolute position Position from stop codon Free energy [kcal/mol] Downstream of
AAAAAGCGGCCTTAAAGCCGCTTTTTTTTATGCAAA
     >>>>>      <<<<<
2982581..2982596
7..22
-10.0
ytwI
